MNXR145148: D-galacturonate aldose-ketose-isomerase

Reaction: beta-D-galacturonate + H(+) = D-Tagaturonate
Mass and charge balanced.
Compounds:
- beta-D-galacturonate (MNXM1106181; chebi:85312), C6H9O7, charge -1, SMILES O=C([O-])[C@H]1O[C@@H](O)[C@H](O)[C@@H](O)[C@H]1O
- H(+) (MNXM1; mnx:PROTON), H, charge 1, SMILES [H+]
- D-Tagaturonate (MNXM728349; keggC:C00558), C6H10O7, charge 0, SMILES O=C(O)[C@H]1OC(O)(CO)[C@@H](O)[C@H]1O
EC numbers: 5.3.1.12 (glucuronate isomerase)

The same reaction in each source database:
- KEGG R01983 (D-galacturonate aldose-ketose-isomerase): D-Galacturonate <=> D-Tagaturonate
